A biochemical reaction

Equation
Geranylgeranyl diphosphate <=> Elisabethatriene + Diphosphate

Compounds
* Diphosphate (C00013, H4P2O7)
* Geranylgeranyl diphosphate (C00353, C20H36O7P2)
* Elisabethatriene (C19816, C20H32)

Substrate-product pairs
* Geranylgeranyl diphosphate / Elisabethatriene (RC02601)

Name of this reaction: geranylgeranyl-diphosphate diphosphate-lyase (elisabethatriene-forming)
KEGG reaction R09685

Enzymes
* elisabethatriene synthase (EC 4.2.3.41)

Cross-references
* RHEA: 26244
